A human gene variant entry

## Variations
- mutations; OmimVar: 606754

## Networks
- CGAS-STING signaling (nt06520)

## Diseases
- Aicardi-Goutieres syndrome (H00290)
- Familial chilblain lupus (FCL) (H00291)

Name of this variant: SAMHD1 mutation
KEGG variant 25939v1, Homo sapiens
Type: Loss of function
Gene: SAMHD1  SAM and HD domain containing deoxynucleoside triphosphate triphosphohydrolase 1

## References
- Wan D et al. Research Advances in How the cGAS-STING Pathway Controls the Cellular Inflammatory Response. Front Immunol 11:615 (2020) doi:10.3389/fimmu.2020.00615
- Santa P et al. The Role of Nucleases and Nucleic Acid Editing Enzymes in the Regulation of Self-Nucleic Acid Sensing. Front Immunol 12:629922 (2021) doi:10.3389/fimmu.2021.629922
